Regulation and Cell signaling (pathway)

ModelSEED model template for mycobacteria. Each reaction is followed by the functional roles that bring it into a model.

H2O + Pyruvate + Ubiquinone-8 => CO2 + Acetate + Ubiquinol-8 (rxn09167; conditional)
  requires: Pyruvate oxidase [ubiquinone, cytochrome] (EC 1.2.2.2) OR Pyruvate oxidase, CidC